Regulon: sigY regulon
Species: Bacillus subtilis subsp. subtilis str. 168
Database: Abasy Atlas
Regulator gene: BSU38700, RNA polymerase ECF (extracytoplasmic function)-type sigma factor (sigma-Y)

Activated targets (7):
- sigY (BSU38700), RNA polymerase sigma factor SigY: weak evidence
- ybgB (BSU02380), membrane protein: weak evidence
- yxlC (BSU38690), hypothetical protein: weak evidence
- yxlG (BSU38650), transmembrane protein YxlG: weak evidence
- yxlF (BSU38660), ABC transporter ATP-binding protein: weak evidence
- yxlE (BSU38670), negative regulatory protein YxlE: weak evidence
- yxlD (BSU38680), negative regulatory protein YxlD: weak evidence
